MNXR161922: Phospholipid: diacylglycerol acyltransferase (16:0/20:5(5Z,8Z,11Z,14Z,17Z)/20:5(5Z,8Z,11Z,14Z,17Z))

Reaction: 1,2-Diacyl-sn-glycerol(16:0/20:5(5Z,8Z,11Z,14Z,17Z)) + Phosphatidylcholine(22:6(4Z,7Z,10Z,13Z,16Z,19Z)/20:5(5Z,8Z,11Z,14Z,17Z)) = 1-22:6(4Z,7Z,10Z,13Z,16Z,19Z)-2-lysophosphatidylcholine + Triacylglycerol (16:0/20:5(5Z,8Z,11Z,14Z,17Z)/20:5(5Z,8Z,11Z,14Z,17Z))
Not balanced or not checked.
Compounds:
- 1,2-Diacyl-sn-glycerol(16:0/20:5(5Z,8Z,11Z,14Z,17Z)) (MNXM1091517; biggM:12dgr160205n3)
- Phosphatidylcholine(22:6(4Z,7Z,10Z,13Z,16Z,19Z)/20:5(5Z,8Z,11Z,14Z,17Z)) (MNXM1093821; biggM:pc226n3205n3)
- 1-22:6(4Z,7Z,10Z,13Z,16Z,19Z)-2-lysophosphatidylcholine (MNXM1091655; biggM:1agpc226)
- Triacylglycerol (16:0/20:5(5Z,8Z,11Z,14Z,17Z)/20:5(5Z,8Z,11Z,14Z,17Z)) (MNXM1094184; biggM:tag160205n3205n3)

The same reaction in each source database:
- BiGG PLDAGAT_PALM_EPA_EPA_PC_7_c (Phospholipid: diacylglycerol acyltransferase (16:0/20:5(5Z,8Z,11Z,14Z,17Z)/20:5(5Z,8Z,11Z,14Z,17Z))): 1-22:6(4Z,7Z,10Z,13Z,16Z,19Z)-2-lysophosphatidylcholine + Triacylglycerol (16:0/20:5(5Z,8Z,11Z,14Z,17Z)/20:5(5Z,8Z,11Z,14Z,17Z)) = 1,2-Diacyl-sn-glycerol(16:0/20:5(5Z,8Z,11Z,14Z,17Z)) + Phosphatidylcholine(22:6(4Z,7Z,10Z,13Z,16Z,19Z)/20:5(5Z,8Z,11Z,14Z,17Z))
